Reaction catalysed:
- a 5'-end dephospho-2'-deoxyribonucleoside-DNA + ATP = a 5'-end 5'-phospho-2'-deoxyribonucleoside-DNA + ADP + H(+)
Rhea reactions: a 5'-end dephospho-2'-deoxyribonucleoside-DNA + ATP = a 5'-end 5'-phospho-2'-deoxyribonucleoside-DNA + ADP + H(+) (RHEA:15669); a 5'-end dephospho-ribonucleoside-RNA + ATP = a 5'-end 5'-phospho-ribonucleoside-RNA + ADP + H(+) (RHEA:54580)
Cofactors recorded on its proteins: Mg(2+) (6), Mn(2+) (5), Ni(2+) (5), a divalent metal cation (5)

Swiss-Prot proteins (24 in 18 organisms):
- Acanthamoeba polyphaga mimivirus (APMV): MIMI_L469 (Q5UQD2)
- Autographa californica nuclear polyhedrosis virus (AcMNPV): PNK/PNL (P41476)
- Bos taurus (Bovine): CLP1 (A2VE01), NOL9 (E1BPN0)
- Danio rerio (Zebrafish) (Brachydanio rerio): clp1 (E7F3I6), nol9 (E7F654)
- Enterobacteria phage T4 (Bacteriophage T4): pseT (P06855)
- Gallus gallus (Chicken): CLP1 (Q5ZJL4)
- Homo sapiens (Human): CLP1 (Q92989), NOL9 (Q5SY16), PNKP (Q96T60)
- Macaca fascicularis (Crab-eating macaque) (Cynomolgus monkey): CLP1 (Q4R7R3)
- Methanocaldococcus jannaschii (strain ATCC 43067 / DSM 2661 / JAL-1 / JCM 10045 / NBRC 100440) (Methanococcus jannaschii): MJ1315 (Q58711)
- Mus musculus (Mouse): Clp1 (Q99LI9), Nol9 (Q3TZX8), Pnkp (Q9JLV6)
- Pyrococcus abyssi (strain GE5 / Orsay): PYRAB01840 (Q9V290)
- Pyrococcus furiosus (strain ATCC 43587 / DSM 3638 / JCM 8422 / Vc1): PF0112 (Q8U4H6)
- Pyrococcus horikoshii (strain ATCC 700860 / DSM 12428 / JCM 9974 / NBRC 100139 / OT-3): PH0197 (O57936)
- Rattus norvegicus (Rat): Clp1 (Q5PQL4)
- Schizosaccharomyces pombe (strain 972 / ATCC 24843) (Fission yeast): pnk1 (O13911)
- Thermococcus kodakarensis (strain ATCC BAA-918 / JCM 12380 / KOD1) (Pyrococcus kodakaraensis (strain KOD1)): TK1956 (Q5JDN6)
- Xenopus laevis (African clawed frog): clp1 (Q6NS21)
- Xenopus tropicalis (Western clawed frog) (Silurana tropicalis): clp1 (Q66JK4)

This is EC 2.7.1.78, polynucleotide 5'-hydroxyl-kinase.
Class: Transferases (EC 2.-.-.-) > Transferring phosphorus-containing groups (EC 2.7.-.-) > Phosphotransferases with an alcohol group as acceptor (EC 2.7.1.-)
Comments:
- Also acts on 5'-dephospho-RNA 3'-mononucleotides.
